SynGO synapse annotation of SLITRK2
GO-CAM causal activity model. Organism: Homo sapiens.
Rationale: Slitrks interact with PTPRS. Knock-down of PTPRS reduces excitatory synapse formation. 19/2/2018 Pim - SLITRK2 is a known postsynaptic protein (see ticket #?????). It is shown to mediate cell-cell adhesion with PTPRS and PTPRD in a cell-adhesion assay (Fig.4A+B). SLITRK2 expressed in HEKcells is able to induce clustering of Glutamatergic and GABA ergic presynaptic (Synapsin1, VGLUT1, GAD67) but not postsynaptic (PSD-95) markers (Fig.4C+D). Overexpression (Fig.2) and KD (Fig.3) of SLITRK2 change the number of Glut (not GABA) synapses.. Experimental description: Methods Artificial synapse-formation assays, cell-adhesion assays, and cell surface labeling assays were performed with HEK293T cells as previously described (22, 30). (ref.) Primary rat hippocampal neurons were cultured from E18 embryos. Overexpressed proteins: - "pCDNA1-Slitrk3 encodes full-length mouse Slitrk3" - "pGW1-Slitrk3 encodes full-length human Slitrk3" - "pCMV5-Slitrk4 encodes full-length human Slitrk4" - "pCMV5-Slitrk5 encodes full-length Slitrk5" (species not mentioned) - "pCMV5-Slitrk1-monomeric Venus (mVenus) encodes full-length human Slitrk1" - "pCMV5-Slitrk2-mVenus encodes full-length human Slitrk2" - human PTP-δ-Ecto (NM_002839, aa 21-1174) (traced back to PMID:20139422) - human PTP-σ-Ecto (NM_130854, aa 30-1167) (traced back to PMID:20139422) - Selected human species based on the overexpressed PTPRS in the cell-aggregation assay.

Annotated activities:
1. activity of SLITRK2 [RNAi, cell-based assay, confocal microscopy, over expression analysis: PMID 23345436]
   part of: regulation of presynapse assembly (occurs in GABA-ergic synapse (part of hippocampal formation)) [PMID 23345436]

2. activity of SLITRK2 [RNAi, cell-based assay, confocal microscopy, over expression analysis: PMID 23345436]
   part of: regulation of presynapse assembly (occurs in glutamatergic synapse (part of hippocampal formation)) [PMID 23345436]

Gene products: SLITRK2